Organism: Penicillium brevicompactum IBT 23078
Core enzymes: NR-PKS, PT (UbiA)

Genes, in cluster order
- mpaA (ADY00128.1): UbiA-like prenyltransferase MpaA
- mpaB (ADY00129.1): ER-bound oxygenase MpaB
- mpaC (ADY00130.1): polyketide synthase MpaC
- mpaDE (ADY00131.1): cytochrome P450 monooxygenase/hydrolase MpaDE
- mpaF (ADY00133.1): inosine-5'-monophosphate dehydrogenase MpaF
- mpaG (ADY00134.1): methyltransferase MpaG
- mpaH (ADY00135.1): acyl-CoA hydrolase MpaH

References: PMID 21398490, doi:10.1128/AEM.03015-10

The cluster makes mycophenolic acid (FunBGCs FBGC00074).